Interleukin-36 signaling in neutrophils (Human)
GO-CAM causal activity model. Organism: Homo sapiens.
Human model inferred by ISS (ECO:0000250, GO_REF:0000024) from mouse model gomodel:6a6ba88c00001637 "Interleukin-36 signaling in neutrophils (Mouse)"; with/from = mouse MGI orthologs. Created with GO AI HUB.

Activities in causal order:
1. cytokine activity, enabled by IL36G [GO_REF:0000024]
   input: IL36R [GO_REF:0000024]
   occurs in: extracellular region [GO_REF:0000024]
   part of: cytokine-mediated signaling pathway (part of positive regulation of inflammatory response) [GO_REF:0000024]
   directly positively regulates (+) step 2 (IL36R cytokine receptor activity) [GO_REF:0000024]
2. cytokine receptor activity, enabled by IL36R [GO_REF:0000024]
   occurs in: plasma membrane (part of neutrophil) [GO_REF:0000024]
   part of: cytokine-mediated signaling pathway (part of positive regulation of inflammatory response) [GO_REF:0000024]
   is causally upstream of, positive effect (+) step 4 (RELA DNA-binding transcription factor activity, RNA polymerase II-specific) [GO_REF:0000024]; step 3 (MAPK14 MAP kinase activity) [GO_REF:0000024]
3. MAP kinase activity, enabled by MAPK14 [GO_REF:0000024]
   occurs in: cytosol (part of neutrophil) [GO_REF:0000024]
   part of: cytokine-mediated signaling pathway (part of positive regulation of inflammatory response) [GO_REF:0000024]
4. DNA-binding transcription factor activity, RNA polymerase II-specific, enabled by RELA [GO_REF:0000024]
   input: IL6 [GO_REF:0000024]; IL1B [GO_REF:0000024]; TNF [GO_REF:0000024]; CXCL10 [GO_REF:0000024]
   occurs in: nucleus (part of neutrophil) [GO_REF:0000024]
   part of: positive regulation of cytokine production (part of cytokine-mediated signaling pathway (part of positive regulation of inflammatory response)) [GO_REF:0000024]

Gene products: CXCL10, IL1B, IL36G, IL36R, IL6, MAPK14, RELA, TNF